Pathway figure: Microglia-Mediated Inflammation and Neural Stem Cell Differentiation in Alzheimer’s Disease: Possible Therapeutic Role of KV1.3 Channel Blockade
Paper: Microglia-Mediated Inflammation and Neural Stem Cell Differentiation in Alzheimer’s Disease: Possible Therapeutic Role of KV1.3 Channel Blockade. Miren Revuelta, et al. Front Cell Neurosci. 2022;16:868842. PMC9070300, F2
Possible Homo sapiens genes, matched automatically to the figure's text: NLRP3, TLR4, FYN, IL1B

Caption: Microglia activation to M1 and the KV1.3 blockade effect on this activation. (A) Different stimuli activate microglia to pro-inflammatory state (M1). The activation of the NF-κB pathway induced an increase of KV1.3 protein in the membrane, among others effects. (B) KV1.3 inhibitor provokes a smaller Ca2+ entry reducing secretion of pro-inflammatory factors due to the decrease in the activation of NF-κB pathway. P2 × 7 and P2 × 4, purinergic receptors; TLR4, toll like receptor 4; NLRP3, NOD-, LRR- and pyrin domain-containing protein 3; PAMPs, exposure to pathogen-associated molecular patterns; DAMPs, endogenous damage-associated molecular patterns; ROS, reactive oxygen species; Fyn, non-receptor tyrosine-protein kinase; IL, interleukin; TNF, tumor necrosis factor; iNOS, nitric oxide synthase, NO, nitric oxide.
